Data on one enzyme class from the literature (BRENDA)
Natural substrates and products in Staphylococcus aureus: ATP + beta-D-GlcNAc-(1->4)-Mur2Ac(oyl-L-Ala-gamma-D-Glu-L-Lys-D-Ala-D-Ala)-diphospho-ditrans,octacis-undecaprenol -> ADP + beta-D-GlcNAc-(1->4)-MurNAc-L-Ala-gamma-D-O-P-Glu-L-Lys-D-Ala-D-Ala-diphospho-ditrans,octacis-undecaprenol [Muench 2012]; ATP + beta-D-GlcNAc-(1->4)-Mur2Ac(oyl-L-Ala-gamma-D-Glu-L-Lys-D-Ala-D-Ala)-diphospho-ditrans,octacis-undecaprenol + L-glutamine + H2O -> ADP + phosphate + beta-D-GlcNAc-(1->4)-MurNAc-L-Ala-D-isoglutaminyl-L-Lys-D-Ala-D-Ala-diphospho-ditrans,octacis-undecaprenol + L-glutamate [Muench 2012]; beta-D-GlcNAc-(1->4)-Mur2Ac(oyl-L-Ala-gamma-D-O-P-Glu-L-Lys-D-Ala-D-Ala)-diphospho-ditrans,octacis-undecaprenol + NH3 -> beta-D-GlcNAc-(1->4)-MurNAc-L-Ala-D-isoglutaminyl-L-Lys-D-Ala-D-Ala-diphospho-ditrans,octacis-undecaprenol + phosphate [Muench 2012]; L-glutamine + H2O -> L-glutamate + NH3 [Muench 2012]
Substrates and products in Staphylococcus aureus: ATP + glutamate in lipid I + L-glutamine + H2O -> ADP + phosphate + glutamine in lipid I + L-glutamate [Muench 2012]; ATP + glutamate in lipid II + L-glutamine + H2O -> ADP + phosphate + glutamine in lipid II + L-glutamate [Muench 2012]; ATP + glutamate in lipid II-Gly5 + L-glutamine + H2O -> ADP + phosphate + glutamine in lipid II-Gly5 + L-glutamate [Muench 2012]; both MurT and GatD are required for the reaction [Muench 2012]
Function in Staphylococcus aureus: physiological function (enzyme complex catalyzes the amidation of the peptidoglycan complex, which is important for polymerization of cell wall building blocks. Inactivation of the GatD active site abolishes lipid II amidation) [Muench 2012]
Variants in Staphylococcus aureus: C94G (mutation in subunit GaTD, abolishes lipid II amidation) [Muench 2012]; C94S (subunit GatD mutant, complete loss of activity) [Noeldeke 2018]; D349N (subunit Murt mutant, displays severely reduced in vitro activity) [Noeldeke 2018]; C94A (subunit GatD mutant, totally inactive for glutamine deamidation) [Leisico 2018]; H189A (subunit GatD mutant, totally inactive for glutamine deamidation) [Leisico 2018]; R128A (subunit GatD mutant, totally inactive for glutamine deamidation) [Leisico 2018]
Subunits in Staphylococcus aureus: dimer (1 * 78800, binary complex MurT/GatD, calculated from sequence) [Noeldeke 2018]
Molecular weight in Staphylococcus aureus: 72000 Da (gel filtration) [Noeldeke 2018]
Crystal structure in Staphylococcus aureus: crystal structure of the GatD/MurT complex reveals an open, boomerang-shaped conformation in which GatD is docked onto one end of MurT. Putative active site residues cluster at the interface between GatD and MurT and are contributed by both proteins [Noeldeke 2018]; structure of subunit GatD, at 1.85 A resolution. A glutamine molecule is found close to the active site funnel, hydrogen-bonded to the conserved residue R128 [Leisico 2018]
Cloning in Staphylococcus aureus: expression in Escherichia coli [Muench 2012]
Purification in Staphylococcus aureus: recombinant MurT/GatD complex [Muench 2012]
Substrates and products in Mycobacterium tuberculosis: under comparable conditions, Rv3712 exhibits 1/50th of the ATPase activity of mycobacterial Mur ligases [Maitra 2021]
Function in Mycobacterium tuberculosis: physiological function (MurT interacts with GatD and forms an interaction network with proteins involved in cell regulation and cell division. Heterologous coexpression in Mycobacterium bovis BCG produces bacilli that are significantly shorter and thicker) [Maitra 2021]
Variants in Mycobacterium tuberculosis: G61A (mutation of the P-loop/Walker A motif of subunit MurT, the inorganic phosphate release is reduced) [Maitra 2021]; S63A (mutation of the P-loop/Walker A motif of subunit MurT, the inorganic phosphate release is reduced) [Maitra 2021]
Natural substrates and products in Streptococcus pneumoniae: ATP + beta-D-GlcNAc-(1->4)-Mur2Ac(oyl-L-Ala-gamma-D-Glu-L-Lys-D-Ala-D-Ala)-diphospho-ditrans,octacis-undecaprenol + L-glutamine + H2O -> ADP + phosphate + beta-D-GlcNAc-(1->4)-MurNAc-L-Ala-D-isoglutaminyl-L-Lys-D-Ala-D-Ala-diphospho-ditrans,octacis-undecaprenol + L-glutamate [Morlot 2018]
KM in Streptococcus pneumoniae: 0.016 mM for ATP (pH 7.5, 30°C) [Morlot 2018]; 0.078 mM for L-glutamine (pH 7.5, 30°C) [Morlot 2018]; 0.22 mM for beta-D-GlcNAc-(1->4)-Mur2Ac(oyl-L-Ala-gamma-D-Glu-L-Lys-D-Ala-D-Ala)-diphospho-ditrans,octacis-undecaprenol (pH 7.5, 30°C) [Morlot 2018]
kcat in Streptococcus pneumoniae: 4 s-1 for beta-D-GlcNAc-(1->4)-Mur2Ac(oyl-L-Ala-gamma-D-Glu-L-Lys-D-Ala-D-Ala)-diphospho-ditrans,octacis-undecaprenol (pH 7.5, 30°C) [Morlot 2018]
Crystal structure in Streptococcus pneumoniae: structure of the MurT/GatD complex at 3.0 A resolution. MurT has central and C-terminal domains similar to Mur ligases with a cysteine-rich insertion, which probably binds zinc, contributing to the interface with GatD. GatD is a glutaminase providing ammonia that is likely channeled to the MurT active site through a cavity network [Morlot 2018]
Natural substrates and products in Staphylococcus aureus N315: ATP + beta-D-GlcNAc-(1->4)-Mur2Ac(oyl-L-Ala-gamma-D-Glu-L-Lys-D-Ala-D-Ala)-diphospho-ditrans,octacis-undecaprenol -> ADP + beta-D-GlcNAc-(1->4)-MurNAc-L-Ala-gamma-D-O-P-Glu-L-Lys-D-Ala-D-Ala-diphospho-ditrans,octacis-undecaprenol [Muench 2012]; ATP + beta-D-GlcNAc-(1->4)-Mur2Ac(oyl-L-Ala-gamma-D-Glu-L-Lys-D-Ala-D-Ala)-diphospho-ditrans,octacis-undecaprenol + L-glutamine + H2O -> ADP + phosphate + beta-D-GlcNAc-(1->4)-MurNAc-L-Ala-D-isoglutaminyl-L-Lys-D-Ala-D-Ala-diphospho-ditrans,octacis-undecaprenol + L-glutamate [Muench 2012]; beta-D-GlcNAc-(1->4)-Mur2Ac(oyl-L-Ala-gamma-D-O-P-Glu-L-Lys-D-Ala-D-Ala)-diphospho-ditrans,octacis-undecaprenol + NH3 -> beta-D-GlcNAc-(1->4)-MurNAc-L-Ala-D-isoglutaminyl-L-Lys-D-Ala-D-Ala-diphospho-ditrans,octacis-undecaprenol + phosphate [Muench 2012]; L-glutamine + H2O -> L-glutamate + NH3 [Muench 2012]
Substrates and products in Staphylococcus aureus N315: both MurT and GatD are required for the reaction [Muench 2012]
Natural substrates and products in Streptococcus pneumoniae ATCC BAA-255: ATP + beta-D-GlcNAc-(1->4)-Mur2Ac(oyl-L-Ala-gamma-D-Glu-L-Lys-D-Ala-D-Ala)-diphospho-ditrans,octacis-undecaprenol + L-glutamine + H2O -> ADP + phosphate + beta-D-GlcNAc-(1->4)-MurNAc-L-Ala-D-isoglutaminyl-L-Lys-D-Ala-D-Ala-diphospho-ditrans,octacis-undecaprenol + L-glutamate [Morlot 2018]
Substrates and products in Mycobacterium tuberculosis H37Rv: under comparable conditions, Rv3712 exhibits 1/50th of the ATPase activity of mycobacterial Mur ligases [Maitra 2021]

Enzyme: EC 6.3.5.13: lipid II isoglutaminyl synthase (glutamine-hydrolysing).
BRENDA pathways: glutamate and glutamine metabolism; peptidoglycan biosynthesis
KEGG pathways: Alanine, aspartate and glutamate metabolism; Peptidoglycan biosynthesis
MetaCyc pathways: L-asparagine biosynthesis III (tRNA-dependent); L-citrulline biosynthesis; L-glutamate biosynthesis I; L-glutamine degradation I; ammonia assimilation cycle III; glutaminyl-tRNAgln biosynthesis via transamidation; peptidoglycan biosynthesis II (staphylococci); peptidoglycan biosynthesis IV (Enterococcus faecium)
Protein in Staphylococcus aureus: gatD (A0A0H3JN63), murT (A0A0H3JUU7) (A0A0H3JN63 i.e subunit GatD, A0A0H3JUU7 i.e. subunit MurT) [Muench 2012, Noeldeke 2018]; gatD (A0A0H2WZ38), murT (A0A0H2WZQ7) (A0A0H2WZ38 i.e. subunit GatD, A0A0H2WZQ7 i.e. subunit MurT) [Leisico 2018]
Names used in Staphylococcus aureus: GatD/MurT [Muench 2012]; SA1707 (subunit Gatd) [Muench 2012]; SA1708 (subunit Murt) [Muench 2012]
Protein in Mycobacterium tuberculosis: murT (I6Y4C7), cobQ2 (I6XI14) (I6Y4C7 i.e. subunit MurT, I6XI14 i.e. subunit GatD) [Maitra 2021]
Names used in Mycobacterium tuberculosis: GatD [Maitra 2021]; MurT [Maitra 2021]; Rv3712 [Maitra 2021]; Rv3713 [Maitra 2021]
Protein in Streptococcus pneumoniae: murT (Q8DNZ9), gatD (Q8DNZ8) (Q8DNZ9 i.e. subunit MurT, Q8DNZ8 i.e. subunit GatD) [Morlot 2018]
Protein in Staphylococcus aureus N315: gatD (A0A0H3JN63), murT (A0A0H3JUU7) (A0A0H3JN63 i.e subunit GatD, A0A0H3JUU7 i.e. subunit MurT) [Muench 2012, Noeldeke 2018]
Protein in Streptococcus pneumoniae ATCC BAA-255: murT (Q8DNZ9), gatD (Q8DNZ8) (Q8DNZ9 i.e. subunit MurT, Q8DNZ8 i.e. subunit GatD) [Morlot 2018]
Protein in Mycobacterium tuberculosis H37Rv: murT (I6Y4C7), cobQ2 (I6XI14) (I6Y4C7 i.e. subunit MurT, I6XI14 i.e. subunit GatD) [Maitra 2021]
Protein in Staphylococcus aureus COL: gatD (A0A0H2WZ38), murT (A0A0H2WZQ7) (A0A0H2WZ38 i.e. subunit GatD, A0A0H2WZQ7 i.e. subunit MurT) [Leisico 2018]

References:
[Morlot 2018] Morlot, C.; Straume, D.; Peters, K.; Hegnar, O.; Simon, N.; Villard, A.; Contreras-Martel, C.; Leisico, F.; Breukink, E.; Gravier-Pelletier, C.; Le Corre, L.; Vollmer, W.; Pietrancosta, N.; Havarstein, L.; Zapun, A. Structure of the essential peptidoglycan amidotransferase MurT/GatD complex from Streptococcus pneumoniae (2018), Nat. Commun., 9, 3180 .
[Muench 2012] Muench, D.; Roemer, T.; Lee, S.H.; Engeser, M.; Sahl, H.G.; Schneider, T. Identification and in vitro analysis of the GatD/MurT enzyme-complex catalyzing lipid II amidation in Staphylococcus aureus (2012), PLoS Pathog., 8, e1002509 .
[Noeldeke 2018] Noeldeke, E.R.; Muckenfuss, L.M.; Niemann, V.; Mueller, A.; Stoerk, E.; Zocher, G.; Schneider, T.; Stehle, T. Structural basis of cell wall peptidoglycan amidation by the GatD/MurT complex of Staphylococcus aureus (2018), Sci. Rep., 8, 12953 .
[Leisico 2018] Leisico, F.; V Vieira, D.; Figueiredo, T.A.; Silva, M.; Cabrita, E.J.; Sobral, R.G.; Ludovice, A.M.; Trincao, J.; Romao, M.J.; de Lencastre, H.; Santos-Silva, T. First insights of peptidoglycan amidation in Gram-positive bacteria - the high-resolution crystal structure of Staphylococcus aureus glutamine amidotransferase GatD (2018), Sci. Rep., 8, 5313 .
[Maitra 2021] Maitra, A.; Nukala, S.; Dickman, R.; Martin, L.; Munshi, T.; Gupta, A.; Shepherd, A.; Arnvig, K.; Tabor, A.; Keep, N.; Bhakta, S. Characterization of the MurT/GatD complex in Mycobacterium tuberculosis towards validating a novel anti-tubercular drug target (2021), JAC Antimicrob. Resist., 3, dlab028.